Candidate Homo sapiens genes, from OCR of the figure and alias matching: IRS1, PDK1, TSC1, RHEB, MTOR, PTEN, TSC2, TNF, RICTOR
Candidate Mus musculus genes, from OCR of the figure and alias matching: tk, Irs1, Pdk1, Tsc1, Rheb, Mtor, Pten, Tsc2, Tnf, Rictor

Caption: mTOR signaling pathway. Graphical depiction of the main upstream regulators of Tsc1–Tsc2, as well as how it can influence the mTOR pathway. For details see text.
Paper: Effects of Mutations in TSC Genes on Neurodevelopment and Synaptic Transmission. Davide Bassetti, et al. Int J Mol Sci. 2021 Jul;22(14):7273. PMC8305053, F1
Pathway figure: Mutations in TSC Genes on Neurodevelopment and Synaptic Transmission
